Causal activity model. Organism: Saccharomyces cerevisiae S288C.

1. activity of CPX-1016 [direct assay: PMID 8665859]
   occurs in: nucleus [PMID 8665859]
2. activity of CPX-1015 [direct assay: PMID 8665859]
   occurs in: nucleus [PMID 8665859]
3. activity of CPX-1018 [direct assay: PMID 15090616]
   occurs in: trans-Golgi network [PMID 15090616]
4. activity of CPX-1040 [direct assay: PMID 10744028 PMID 14992724]
   occurs in: cytoplasm [PMID 10744028, PMID 14992724]
5. activity of CPX-1047 [direct assay: PMID 25489090]
   occurs in: nucleolus [PMID 25489090]
Other statements:
- CPX-1295 (active in cytosolic ribosome) [direct assay: PMID 15082763]
- CPX-1307 (active in cytosol) [direct assay: PMID 10219998]

Gene products: CPX-1015, CPX-1016, CPX-1018, CPX-1040, CPX-1047, CPX-1295, CPX-1307

Model: complex component annotations